Regulation of protein catabolic process enabled by ngly1 Drer
Organism: Danio rerio
Type: Gene Ontology causal activity model

Activities:
1. activity of ngly1 [mutant phenotype: PMID 40470739]
   is causally upstream of or within regulation of protein catabolic process [mutant phenotype: PMID 40470739]

2. activity of ngly1 [mutant phenotype: PMID 40470739]
   is causally upstream of or within regulation of protein folding [mutant phenotype: PMID 40470739]

Gene products: ngly1